Hydrocarbons, Halogenated
Mus musculus, Comparative Toxicogenomics Database, MeSH D006846

Interactions in context:
- AHR gene mutant form results in decreased susceptibility to Hydrocarbons, Halogenated analog (PMID 22978700)
